Hypoxia adaptation in the cornea: Current animal models and underlying mechanisms
Hypoxia adaptation in the cornea: Current animal models and underlying mechanisms. Kunpeng Pang, et al. Animal Model Exp Med. 2021 Dec;4(4):300-310. PMC8690994, F4

The inhibition and activation of the HIF pathway at different oxygen concentrations. During nonhypoxic state, PHDs hydroxylate the HIF‐α subunit at the proline residues. The hydroxylated HIF‐α binds to VHL, leading to proteasomal degradation of HIF‐α subunit; FIH‐1 prevents the binding of an important coactivator p300/Creb‐binding protein (CBP/p300) to the HIF‐α subunit, both of which prevents the activation of the HIF complex. When exposed to hypoxia, the low oxygen level inactivates PHDs and FIHs, thus the HIF‐α subunit binds to its β subunit and activates the signaling pathway. HIF, hypoxia inducible factor; PHD, prolyl hydroxylase; FIH, factor inhibiting HIF (FIH‐1); VHL, Von Hippel Lindau protein
